endoribonuclease Dicer
KEGG ortholog K11592
Symbol: DICER1, DCR1
EC: 3.1.26.-

## Pathways
MicroRNAs in cancer (map05206)

## Diseases
Rhabdomyosarcoma (H00037)
Familial multinodular goiter (H02737)

## Functional classification
KEGG Orthology (KO) > Brite Hierarchies > Protein families: genetic information processing > Chromosome and associated proteins
Chromosome and associated proteins > Eukaryotic type > Gene silencing > RISC (RNA-induced silencing complex)
Chromosome and associated proteins > Eukaryotic type > Gene silencing > microRNA pathway > RISC loading complex

## Genes in model organisms
Homo sapiens (human): DICER1
Mus musculus (house mouse): Dicer1
Drosophila melanogaster (fruit fly): Dcr-1
Caenorhabditis elegans (nematode): dcr-1
Arabidopsis thaliana (thale cress): DCL1, DCL2, DCL3, DCL4
Rattus norvegicus (rat): Dicer1
Danio rerio (zebrafish): dicer1
Schizosaccharomyces pombe (fission yeast): dcr1
Oryza sativa japonica (Japanese rice): 136351659, 4324864, 4331440, DCL2A, DCL4, 4348944

## References
Zhang H et al. Single processing center models for human Dicer and bacterial RNase III. Cell 118:57-68 (2004) doi:10.1016/j.cell.2004.06.017
Provost P et al. Dicer is required for chromosome segregation and gene silencing in fission yeast cells. Proc Natl Acad Sci U S A 99:16648-53 (2002) doi:10.1073/pnas.212633199
